Molybdopterin biosynthesis in Saccharolobus islandicus (strain M.16.27) (Sulfolobus islandicus)

Class: Cofactor biosynthesis

Member: Probable GTP 3',8-cyclase, gene moaA (M1627_1859), UniProt C3MZ99, EC 4.1.99.22
  GTP + AH2 + S-adenosyl-L-methionine = (8S)-3',8-cyclo-7,8-dihydroguanosine 5'-triphosphate + 5'-deoxyadenosine + L-methionine + A + H(+) [RHEA:49576]
  Cofactors: [4Fe-4S] cluster
  Evidence for the pathway: by sequence model
